# CEP-1347
Type: synthetic organic

Targets:
- mitogen-activated protein kinase kinase kinase 10 [MAP3K10] (inhibitor, inhibition; pIC50 7.3-8.7; human; PMID 24044867, 11325962)
- mitogen-activated protein kinase kinase kinase 11 [MAP3K11] (inhibitor, inhibition; pIC50 7.6-8.2; human; PMID 24044867, 11325962)
- mitogen-activated protein kinase kinase kinase 12 [MAP3K12] (inhibitor, inhibition, non-selective; pIC50 6.9; human; PMID 29863360)
- mitogen-activated protein kinase kinase kinase 9 [MAP3K9] (inhibitor, inhibition; pIC50 7.4-9.0; human; PMID 24044867, 11325962, 29863360)